Ccl21b (MGI:MGI:1349182)
GO-CAM causal activity model. Organism: Mus musculus.

Annotated activities:
- Ccl21b has chemokine activity [sequence orthology: PMID 9300671]
- Ccl21b acts causally upstream of or within leukocyte chemotaxis [sequence orthology: PMID 9300671]
- Ccl21b acts causally upstream of or within negative regulation of myeloid cell differentiation [sequence orthology: PMID 9300671]
Other statements:
- Ccl21b (located in external side of plasma membrane (part of spleen; part of T cell)) [direct assay: PMID 19008373]